TMEM54 (Homo sapiens): relations recorded in Recon X
These relations were computed from reaction records, so a cited paper may support only one of the underlying steps.

TMEM54 catalyses a step that follows the step catalysed by AK1; AK5 [PMID 9434148]; AK7; ATP6V0A1 [PMID 10224039, 12628346]; ATP6V0A2 [PMID 10224039, 12628346]; ATP6V0A4 [PMID 10224039, 12628346]; ATP6V0B [PMID 10224039, 12628346]; ATP6V0C [PMID 10224039, 12628346]; ATP6V0D1 [PMID 10224039, 12628346]; ATP6V0D2 [PMID 10224039, 12628346]; ATP6V0E1 [PMID 10224039, 12628346]; ATP6V1A [PMID 10224039, 12628346]; ATP6V1B1 [PMID 10224039, 12628346]; ATP6V1B2 [PMID 10224039, 12628346]; ATP6V1C1 [PMID 10224039, 12628346]; ATP6V1C2 [PMID 10224039, 12628346]; ATP6V1D [PMID 10224039, 12628346]; ATP6V1E1 [PMID 10224039, 12628346]; ATP6V1E2 [PMID 10224039, 12628346]; ATP6V1F [PMID 10224039, 12628346]; ATP6V1G1 [PMID 10224039, 12628346]; ATP6V1G2 [PMID 10224039, 12628346]; ATP6V1G3 [PMID 10224039, 12628346]; ATP6V1H [PMID 10224039, 12628346]; ENO2 [PMID 5939, 6626557].
TMEM54 catalyses a step that follows the step catalysed by ENO3 [PMID 5939, 6626557]; GUK1; NADK; NME1 [PMID 8967971, 10585400]; NME1-NME2 [PMID 8967971, 10585400]; NME2 [PMID 8967971, 10585400]; NME3 [PMID 8967971, 10585400]; NME4 [PMID 8967971, 10585400]; NME5 [PMID 8967971, 10585400]; NME6 [PMID 8967971, 10585400]; NME7 [PMID 8967971, 10585400]; PCK1 [PMID 8325643, 17211624, 17888579, 17888580]; PKLR [PMID 8967971, 10585400]; PKM [PMID 8967971, 10585400]; SGPL1 [PMID 1459, 8132483, 14598172, 18406340]; TCIRG1 [PMID 10224039, 12628346].
TMEM54 catalyses a step that precedes the step catalysed by ADCY1 [PMID 1427768, 7860067, 7959689, 8076676, 10481931, 11299302 and 7 more]; ADCY10 [PMID 1427768, 7860067, 7959689, 8076676, 10481931, 11299302 and 7 more]; ADCY3 [PMID 1427768, 7860067, 7959689, 8076676, 10481931, 11299302 and 7 more]; ADCY4 [PMID 1427768, 7860067, 7959689, 8076676, 10481931, 11299302 and 7 more]; ADCY5 [PMID 1427768, 7860067, 7959689, 8076676, 10481931, 11299302 and 7 more]; ADCY6 [PMID 1427768, 7860067, 7959689, 8076676, 10481931, 11299302 and 7 more]; ADCY7 [PMID 1427768, 7860067, 7959689, 8076676, 10481931, 11299302 and 7 more]; ADCY9 [PMID 1427768, 7860067, 7959689, 8076676, 10481931, 11299302 and 7 more]; APRT [PMID 6014, 20958, 4383524, 4391087, 7107625, 7107626 and 3 more]; ATP6V0A1 [PMID 10224039, 12628346]; ATP6V0A2 [PMID 10224039, 12628346]; ATP6V0A4 [PMID 10224039, 12628346]; ATP6V0B [PMID 10224039, 12628346]; ATP6V0C [PMID 10224039, 12628346]; ATP6V0D1 [PMID 10224039, 12628346]; ATP6V0D2 [PMID 10224039, 12628346]; ATP6V0E1 [PMID 10224039, 12628346]; ATP6V1A [PMID 10224039, 12628346]; ATP6V1B1 [PMID 10224039, 12628346]; ATP6V1B2 [PMID 10224039, 12628346]; ATP6V1C1 [PMID 10224039, 12628346]; ATP6V1C2 [PMID 10224039, 12628346]; ATP6V1D [PMID 10224039, 12628346]; ATP6V1E1 [PMID 10224039, 12628346]; ATP6V1E2 [PMID 10224039, 12628346].
TMEM54 catalyses a step that precedes the step catalysed by ATP6V1F [PMID 10224039, 12628346]; ATP6V1G1 [PMID 10224039, 12628346]; ATP6V1G2 [PMID 10224039, 12628346]; ATP6V1G3 [PMID 10224039, 12628346]; ATP6V1H [PMID 10224039, 12628346]; CAD [PMID 6469715, 10347152]; GPT [PMID 11863375]; GPT2 [PMID 11863375]; HPRT1 [PMID 6014, 20958, 4383524, 4391087, 7107625, 7107626 and 3 more]; LDHA [PMID 2440048, 11377399, 15240094]; LDHAL6A [PMID 2440048, 11377399, 15240094]; LDHAL6B [PMID 2440048, 11377399, 15240094]; LDHB [PMID 2440048, 11377399, 15240094]; LDHD [PMID 11955284, 12127981]; NADK; NME1 [PMID 1296212, 3003500, 4762917, 4797019, 4822504, 5059882 and 3 more]; NME1-NME2 [PMID 1296212, 3003500, 4762917, 4797019, 4822504, 5059882 and 3 more]; NME2 [PMID 1296212, 3003500, 4762917, 4797019, 4822504, 5059882 and 3 more]; NME3 [PMID 1296212, 3003500, 4762917, 4797019, 4822504, 5059882 and 3 more]; NME4 [PMID 1296212, 3003500, 4762917, 4797019, 4822504, 5059882 and 3 more]; NME5 [PMID 1296212, 3003500, 4762917, 4797019, 4822504, 5059882 and 3 more]; NME6 [PMID 1296212, 3003500, 4762917, 4797019, 4822504, 5059882 and 3 more]; NME7 [PMID 1296212, 3003500, 4762917, 4797019, 4822504, 5059882 and 3 more]; PKLR [PMID 1296212, 3003500, 4762917, 4797019, 4822504, 5059882 and 3 more]; PKM [PMID 1296212, 3003500, 4762917, 4797019, 4822504, 5059882 and 3 more].
TMEM54 catalyses a step that precedes the step catalysed by SGPL1 [PMID 1459, 8132483, 14598172, 18406340]; SLC16A3 [PMID 7835905, 8476015, 9425115, 9508842, 9649795, 9786900 and 4 more]; SLC16A7 [PMID 7835905, 8476015, 9425115, 9508842, 9649795, 9786900 and 5 more]; SLC7A6 [PMID 12739169]; SLC7A9 [PMID 12739169]; TCIRG1 [PMID 10224039, 12628346]; UEVLD [PMID 2440048, 11377399, 15240094].
TMEM54 controls consumption of ADP; phosphoenolpyruvate.
TMEM54 controls production of ATP(4-); pyruvate.